Reaction: 1,2-Diacyl-sn-glycerol(18:0/14:0) + CDP-ethanolamine = Phosphatidylethanolamine(18:0/14:0) + CMP
Not balanced or not checked.
Compounds:
- 1,2-Diacyl-sn-glycerol(18:0/14:0) (MNXM1091532; biggM:12dgr180140)
- CDP-ethanolamine (MNXM1103456; chebi:57876), C11H19N4O11P2, charge -1, SMILES NC1=NC(=O)N([C@@H]2O[C@H](COP(=O)([O-])OP(=O)([O-])OCC[NH3+])[C@@H](O)[C@H]2O)C=C1
- Phosphatidylethanolamine(18:0/14:0) (MNXM1093866; biggM:pe180140)
- CMP (MNXM1103302; chebi:60377), C9H12N3O8P, charge -2, SMILES NC1=NC(=O)N([C@@H]2O[C@H](COP(=O)([O-])[O-])[C@@H](O)[C@H]2O)C=C1

The same reaction in each source database:
- BiGG: CMP C9H12N3O8P + H+ + Phosphatidylethanolamine(18:0/14:0) = CDPethanolamine C11H19N4O11P2 + 1,2-Diacyl-sn-glycerol(18:0/14:0)

Names: CDP-ethanolamine: diacylglycerol ethanolamine phosphotransferase (18:0/14:0)

Source identifiers: BiGG ETHAPT_STC_MYRS_c
MetaNetX MNXR156281
